Organism: Citrobacter koseri (strain ATCC BAA-895 / CDC 4225-83 / SGSC4696)

Member: Chitooligosaccharide deacetylase, gene chbG (CKO_01758), UniProt A8AHC4, EC 3.5.1.105
  N,N'-diacetylchitobiose + H2O = N-acetyl-beta-D-glucosaminyl-(1->4)-D-glucosamine + acetate [RHEA:27469]
  diacetylchitobiose-6'-phosphate + H2O = N'-monoacetylchitobiose-6'-phosphate + acetate [RHEA:35083]
  Cofactors: Mg(2+)
  Location: Cytoplasm
  Function: Involved in the degradation of chitin. ChbG is essential for growth on the acetylated chitooligosaccharides chitobiose and chitotriose but is dispensable for growth on cellobiose and chitosan dimer, the deacetylated form of chitobiose. Deacetylation of chitobiose-6-P and chitotriose-6-P is necessary for both the activation of the chb promoter by the regulatory protein ChbR and the hydrolysis of phosphorylated beta-glucosides by the phospho-beta-glucosidase ChbF. Catalyzes the removal of only one acetyl group from chitobiose-6-P to yield monoacetylchitobiose-6-P, the inducer of ChbR and the substrate of ChbF.
  Evidence for the pathway: by sequence model

Pathway: chitin degradation (glycan degradation) in Citrobacter koseri (strain ATCC BAA-895 / CDC 4225-83 / SGSC4696).
